CACNA1C-CALM2 complex
Homo sapiens, CORUM

Ca2+-dependent inactivation (CDI) and facilitation(CDF) of the CaV1.2 Ca2+ channel require calmodulin binding to a putative IQ motif in the carboxy-terminal tail of the pore-forming subunit.

Functions: regulation of calcium-mediated signaling
Purification: molecular sieving; x-ray crystallography
Reference: PMID 16338416

Subunits (2):
- CALM2 (calmodulin 2): Calmodulin-2
- CACNA1C (calcium voltage-gated channel subunit alpha1 C): Voltage-dependent L-type calcium channel subunit alpha-1C
